A biochemical reaction

Equation
N-Ethylglycine + H2O + Oxygen <=> Glyoxylate + Ethylamine + Hydrogen peroxide

Compounds
H2O (C00001, H2O)
Oxygen (C00007, O2)
Hydrogen peroxide (C00027, H2O2)
Glyoxylate (C00048, C2H2O3)
Ethylamine (C00797, C2H7N)
N-Ethylglycine (C11735, C4H9NO2)

Substrate-product pairs
Ethylamine / N-Ethylglycine (RC00053)
Glyoxylate / N-Ethylglycine (RC01483)
Oxygen / Hydrogen peroxide (RC02755)

This reaction is N-ethylglycine:oxygen oxidoreductase (deaminating).
KEGG reaction R05863

Enzymes
glycine oxidase (EC 1.4.3.19)

Cross-references
RHEA: 12475
